ADD37 (SGD:S000004796)
Organism: Saccharomyces cerevisiae S288C
Type: Gene Ontology causal activity model

Annotated activities:
- ADD37 has no recorded molecular function [no data found: GO_REF:0000015]
- ADD37 acts in ERAD pathway [mutant phenotype: PMID 12711700]
Other statements:
- ADD37 (located in cytoplasm) [high throughput direct assay: PMID 14562095]